Caption: Evolutionary pathways of 273 PR genes (a) and 287 RT genes (b) from Patient 1 inferred using vSPA. Sampling time points A, B, .., O are indicated on the horizontal axis, as well as the drug combination (DC) executed. The ellipses represent viral clusters inferred by the vSPA method. The clusters are ordered by the number of sequences they contain and are colored according to their frequencies. For example, at time point A, A1 has the most sequences among the clusters A, A2, ..., A7. Black arrows indicate the inferred evolutionary pathway. Important drug-resistant mutations are indicated on the pathway and the subpopulations divided according to the drug-resistant mutation are enclosed with dotted lines.
Paper: Inferring within-patient HIV-1 evolutionary dynamics under anti-HIV therapy using serial virus samples with vSPA. Naoki Hasegawa, et al. BMC Bioinformatics. 2009;10:360-360. PMC2776027, F1
Pathway figure: Evolutionary pathways of 273 PR genes (a) and 287 RT genes (b) from Patient 1 inferred using vSPA
